Automatic matches of the figure's words to Homo sapiens gene names (unchecked): JAK2, JAK1, CTNNB1, TAM

Caption: Schematic representation of mechanisms of innate and acquired resistance to immune-checkpoint inhibitors (ICPIs). Interferon (IFN)-γ signals via the type 2 IFN (IFN-2) receptor which relies on Janus kinase 1/2 (JAK1/2) phosphorylation to initiate signal transducer and activator of transcription (STAT) dimerization and transcriptional alterations on nuclear translocation. Similarly WNT phosphorylation cascades initiate alterations in β-catenin signalling. Alterations in this pathway or mutations in JAK1/2 lead to transcriptional modification of proteins which may result in, for example, impaired major histocompatibility complex (MHC) class I folding, or programmed cell death protein 1 ligand 1 (PD-L1) upregulation. Alternatively, epigenetic modification may alter regulatory protein function. Impaired MHC class I folding impairs T-cell receptor (TCR) recognition of mutation-associated neoantigens (MANAs) or fewer tumour mutations and their associated MANAs or less heterogeneity, a greater degree of which would normally induce cytotoxic T-cell binding, and the initiation of an effective antitumour response. In addition, an increased infiltration of regulatory T-cell (T-reg) and anti-inflammatory tumour-associated macrophages (TAMs) within the tumour microenvironment (TME) limit the induction of an adequate immune response.
Paper: Immune-checkpoint inhibitors in melanoma and kidney cancer: from sequencing to rational selection. Michael Flynn, et al. Ther Adv Med Oncol. 2018;10:1758835918777427. PMC6024333, Figure 2
Pathway figure: Mechanisms of innate and acquired resistance to immune-checkpoint inhibitors (ICPIs)
